Succinyl-CoA + Acetoacetic acid = Succinic acid + Acetoacetyl-CoA ( Valine,Leucine and Isoleucine degradation )

Organism: Homo sapiens
Source: INOH (Pathway Commons 12) MI0021690

Steps:

(1) Transference
Succinyl-CoA + Acetoacetic acid <=> Acetoacetyl-CoA + Succinic acid
Compartment: cell
Enzyme or catalyst: OXCT1
Follows, from another pathway: (S)-3-Hydroxy-3-methyl-glutaryl-CoA = Acetyl-CoA + Acetoacetic acid ( Valine,Leucine and Isoleucine degradation )

Participating genes (1): OXCT1